kdm6bb (ZFIN:ZDB-GENE-040724-166)
Organism: Danio rerio
Type: Gene Ontology causal activity model

Annotated activities:
- kdm6bb has histone H3K27me2/H3K27me3 demethylase activity [direct assay: PMID 29378332]
- kdm6bb has histone H3K27me3 reader activity [direct assay: PMID 29378332]
- kdm6bb acts causally upstream of or within common myeloid progenitor cell proliferation [mutant phenotype: PMID 29378332]
- kdm6bb acts causally upstream of or within heart development [genetic interaction: PMID 28372944]
- kdm6bb acts causally upstream of or within myeloid cell homeostasis [mutant phenotype: PMID 29378332]
- kdm6bb acts causally upstream of or within primitive erythrocyte differentiation [mutant phenotype: PMID 24240475]
- kdm6bb acts causally upstream of or within heart trabecula morphogenesis [genetic interaction: PMID 28372944]
- kdm6bb acts causally upstream of or within myeloid cell differentiation [genetic interaction: PMID 29378332]
- kdm6bb acts causally upstream of or within fin regeneration [mutant phenotype: PMID 19897725]